Transcription factor: RREB1 (ras responsive element binding protein 1)
Species: Homo sapiens
Database: OmniPath curated transcription factor targets

Targets, with the resources that list them (2):
- KLK3 (kallikrein related peptidase 3): CollecTRI, DoRothEA, DoRothEA-A, ExTRI, HTRI, HTRIdb, NTNU.Curated, SIGNOR, TRRUST; PMID 17550981
- SLC39A3 (solute carrier family 39 member 3): CollecTRI, DoRothEA, TRRUST; PMID 21613827
